Target: MEFV
Organism: Homo sapiens
Identifier: O15553
Protein name: Pyrin

Regulation collected from pathway and interaction resources:
- PKN2 (Serine/threonine-protein kinase N2) inhibits MEFV [PhosphoSite, REACH, SIGNOR, Sparser; PMID 15934090, 27030597, 27270401, 29178647, 31177443, 31456795, 32962268, 33338767]
- PKN1 (Serine/threonine-protein kinase N1) inhibits MEFV [PhosphoSite, REACH, SIGNOR, Sparser; PMID 27270401, 29178647, 31177443, 31456795, 32962268, 33338767]
- CASP1 (Caspase-1) activates MEFV [HINT, InnateDB, Wang; PMID 16785446, 17431422, 18577712, 16037825]
- PSTPIP1 (Proline-serine-threonine phosphatase-interacting protein 1) activates MEFV [HINT, HPRD, InnateDB, KEGG, KEGG-MEDICUS, Wang; PMID 14595024, 17964261]
- E2F1 (Transcription factor E2F1) induces transcription of MEFV [PAZAR, TRRUST, DoRothEA confidence A; PMID 20805247]
- Binding partners, no direction known: MEFV [HINT, InnateDB, IntAct, Lit-BM-17; PMID 17964261, 22829933, 25006247, 26043233]; SIVA1 [InnateDB, Lit-BM-17; PMID 18330885]

Intercellular roles and location: intracellular